MNXR124019: 4-amino-5-hydroxymethyl-2-methylpyrimidine transport

Reaction: 4-amino-5-hydroxymethyl-2-methylpyrimidine (MNXM1104899) [side 1] = 4-amino-5-hydroxymethyl-2-methylpyrimidine (MNXM1104899) [side 2]
Mass and charge balanced. Transport between compartments.
Compounds:
- 4-amino-5-hydroxymethyl-2-methylpyrimidine (MNXM1104899; chebi:16892), C6H9N3O, charge 0, SMILES CC1=NC(N)=C(CO)C=N1

The same reaction in each source database:
- BiGG 4AHMMPt (4-amino-5-hydroxymethyl-2-methylpyrimidine transport): 4-Amino-5-hydroxymethyl-2-methylpyrimidine [cytosol] = 4-Amino-5-hydroxymethyl-2-methylpyrimidine [extracellular]
- BiGG AHMMPt_h (4-amino-5-hydroxymethyl-2-methylpyrimidine transport between plastid and cytosol): 4-Amino-5-hydroxymethyl-2-methylpyrimidine [chloroplast] = 4-Amino-5-hydroxymethyl-2-methylpyrimidine [cytosol]
- BiGG EX_4ahmmp_e (4-Amino-5-hydroxymethyl-2-methylpyrimidin e exchange): 4-Amino-5-hydroxymethyl-2-methylpyrimidine [model boundary] = 4-Amino-5-hydroxymethyl-2-methylpyrimidine [extracellular]
- MetaCyc TRANS-RXN0-462: 4-amino-2-methyl-5-pyrimidinemethanol [outside] => 4-amino-2-methyl-5-pyrimidinemethanol [inside]
- ModelSEED rxn29190 (TRANS-RXN0-462.cp): Toxopyrimidine [outside] = Toxopyrimidine [inside]
- VMH 4AHMMPtex: 4-Amino-5-hydroxymethyl-2-methylpyrimidine [extracellular] => 4-Amino-5-hydroxymethyl-2-methylpyrimidine [periplasm]
